Il10rb
Organism: Mus musculus
Protein name: Interleukin-10 receptor subunit beta

Ligands in cell-cell communication lists:
Il10 (Interleukin-10): listed by Baccin 2020, Cain 2020, CellTalkDB, ConnectomeDB2025, Ding 2016, NicheNet v1, Yuzwa 2016; inferred from the human pair; Interleukin; secreted ligand; curators' verdict: not expressed; PMID 9312047, 12974481, 11485736
Ucn2 (Urocortin-2): listed by Baccin 2020, Cain 2020, CellTalkDB, LIANA mouse consensus, NicheNet v1, Yuzwa 2016; predicted; secreted ligand; curators' verdict: not expressed; PMID 11416224
Ucn3 (Urocortin-3): listed by Baccin 2020, Cain 2020, CellTalkDB, LIANA mouse consensus, NicheNet v1, Yuzwa 2016; predicted; secreted ligand; curators' verdict: not expressed; PMID 11416224
Il22 (Interleukin-22): listed by Baccin 2020, Cain 2020, ConnectomeDB2025, NicheNet v1, Yuzwa 2016; inferred from the human pair; Interleukin; secreted ligand; curators' verdict: not expressed; PMID 10875937
Ifnl2 (Interferon lambda-2): listed by Baccin 2020, Cain 2020, NicheNet v1, Yuzwa 2016; Cytokine; secreted ligand; curators' verdict: not expressed
Ifnl3 (Interferon lambda-3): listed by Cain 2020, Yuzwa 2016
Il24 (Interleukin-24): listed by ConnectomeDB2025, LIANA mouse consensus; inferred from the human pair; PMID 20061404